Lactosylceramides
Homo sapiens, Comparative Toxicogenomics Database, MeSH D007790

Interactions in context:
- ABCB1 protein results in increased chemical synthesis of Lactosylceramides (PMID 14662772)
- Cyclosporine inhibits the reaction [ABCB1 protein results in increased chemical synthesis of Lactosylceramides] (PMID 14662772)
- Ketoconazole inhibits the reaction [ABCB1 protein results in increased chemical synthesis of Lactosylceramides] (PMID 14662772)

Effects on cell and tissue processes:
- [3,3'-dichlorobiphenyl affects ceramide biosynthetic process] which results in decreased abundance of Lactosylceramides, in Neurons, Cell Line, Tumor (PMID 34627992)
- [Cyclosporine results in decreased glycosphingolipid biosynthetic process] which results in decreased abundance of Lactosylceramides, in Astrocytes, Cell Line, Tumor (PMID 14662772)
- [Cyclosporine results in decreased glycosphingolipid biosynthetic process] which results in decreased abundance of Lactosylceramides, in Larynx, Epithelial Cells, Cell Line, Tumor (PMID 14662772)
- [Cyclosporine results in decreased glycosphingolipid biosynthetic process] which results in decreased abundance of Lactosylceramides, in Meninges, Cell Line, Tumor (PMID 14662772)
- [Cyclosporine results in decreased glycosphingolipid biosynthetic process] which results in decreased abundance of Lactosylceramides, in B-Lymphocytes, Cell Line, Tumor (PMID 14662772)
- [Cyclosporine results in decreased glycosphingolipid biosynthetic process] which results in decreased abundance of Lactosylceramides, in Ovary, Cell Line, Tumor (PMID 14662772)
- [Cyclosporine results in decreased glycosphingolipid biosynthetic process] which results in decreased abundance of Lactosylceramides, in Urinary Bladder, Cell Line, Tumor (PMID 14662772)
- [Ketoconazole results in decreased glycosphingolipid biosynthetic process] which results in decreased abundance of Lactosylceramides, in Astrocytes, Cell Line, Tumor (PMID 14662772)
- [Ketoconazole results in decreased glycosphingolipid biosynthetic process] which results in decreased abundance of Lactosylceramides, in B-Lymphocytes, Cell Line, Tumor (PMID 14662772)
- [Ketoconazole results in decreased glycosphingolipid biosynthetic process] which results in decreased abundance of Lactosylceramides, in Ovary, Cell Line, Tumor (PMID 14662772)
- [Ketoconazole results in decreased glycosphingolipid biosynthetic process] which results in decreased abundance of Lactosylceramides, in Urinary Bladder, Cell Line, Tumor (PMID 14662772)
